Organism: Rhodobacterales bacterium HTCC2654
Source: RegPrecise 3
Regulator type: Transcription factor
Regulation mode: repressor (activator)
Size: 11 genes in 6 operons
Method: comparative genomics reconstruction; positions are relative to the first gene's start codon

Regulated operons:
Operon hmuR
  Site: GTTGACTAAATTACTAAGC at -112 (score 4.6)
  hmuR (RB2654_15781): TonB-dependent hemin , ferrichrome receptor
Operon fecC-fecD-fecE
  Sites: GTTGAGTGTTTCAGTCGGA at -87 (score 4.7); ATTGACTAAATCAGTCGGG at -54 (score 4.9)
  fecC (RB2654_09499): ABC-type Fe3+-siderophore transport system, permease component
  fecD (RB2654_09504): ABC-type Fe3+-siderophore transport system, permease component
  fecE (RB2654_09509): ABC Fe+3-siderophore transporter, ATPase subunit
Operon fbpA
  Site: CCTGACGAATTTAGTCAGA at -52 (score 5.2)
  fbpA (RB2654_04329): Ferric iron ABC transporter, iron-binding protein
Operon fecB
  Sites: CCCGACTGATTTAGTCAAT at -67 (score 4.9); TCCGACTGAAACACTCAAC at -34 (score 4.7)
  fecB (RB2654_09494): ABC-type Fe3+-hydroxamate transport system, periplasmic component
Operon RB2654_08847-hemP-RB2654_08837
  Site: TCCGACTGAATTTGTCAGA at -91 (score 5.2)
  RB2654_08847: hypothetical protein
  hemP (RB2654_08842): Hemin uptake protein HemP
  RB2654_08837: hypothetical protein
Operon irpA-bfd
  Site: CCCGATCACTTTACTCGGG at -25 (score 3.9)
  irpA (RB2654_13154): Iron-regulated protein A precursor
  bfd (RB2654_13144): Bacterioferritin-associated ferredoxin

Regulon: IscR regulon
Biological process: Iron-sulfur cluster biogenesis; Iron homeostasis
Effector: Iron-sulfur cluster redox state; Iron ion, (Fe2+)
Regulator family: Rrf2
Regulator locus tag: RB2654_04009
Regulog: IscR - Rhodobacterales
